SynGO synapse annotation of Rnf10
GO-CAM causal activity model. Organism: Rattus norvegicus.
Rationale: Authors found nuclear and somatodendritic immunoreactivity of RNF10. At the synapses, RNF10 colocalized with PSD95 as observed with confocal microscopy and subcellular fractionation followed by western blotting revealed RNF10 in synaptic fractions and strongly present in the PSD fraction. Moreover, authors described a direct interaction between RNF10 and GluN2A-containing NMDA receptors. By using pull down assays, they described more in detail the binding region which is found in the N-terminal part of RNF10 and the GluN2A C-tail. 14/6/2017 Pim - The "postsynaptic density" part is derived from the strong enrichment in the PSD fraction and the co-localization with PSD-95 (marker protein for PSD). The "extrinsic component of...." is derived from the colocalizaton with Glun2A (a transmembrane protein) and the ability to engage in direct PPI with Glun2A.. Experimental description: From M&M: -Post-synaptic densities (PSDs) from rat hippocampus were used. -Hippocampal neuronal primary cultures were prepared from embryonic day 18-19 (E18-E19) rat hippocampi. -Co-immunoprecipitation assay was done using hippocampi from adult rats. -shRNA target gene for RNF10 was accession number NM_001011904.1. - For viral constructs, human flag-RNF10 sequence was used. 14/6/2017 Pim - Species of GFP-Rnf10 protein used in Fig.1/2 is not mentioned in the paper. I disregard information on this protein since the data on the endogenous protein is sufficient for annotation.
Gene products: Rnf10

Annotated activities:
1. activity of Rnf10 [cell fractionation, cell-based assay, confocal microscopy, direct assay, immunodetection assay, over expression analysis, qualitative western immunoblotting: PMID 26977767]
   occurs in: extrinsic component of postsynaptic density membrane (part of hippocampal formation) [PMID 26977767]